methyl 2-[(3S)-9,10-dihydroxy-7-methoxy-1-oxo-1H,3H,4H-naphtho[2,3-c]pyran-3-yl]acetate (cpd38777) in ModelSEED biochemistry

formula C17H14O7, charge 0; SMILES COC(=O)Cc1cc2cc3cc(OC)cc(=O)c3c(O)c2c(O)o1; InChIKey LNDSRYVXBVLLNL-UHFFFAOYSA-N

ChEBI 146012

Formed in:
- NADPH + O2 + H+ + 9,10-dihydroxy-7-methoxy-3-(2-oxopropyl)-1H-benzo[g]isochromen-1-one => H2O + NADP + methyl 2-[(3S)-9,10-dihydroxy-7-methoxy-1-oxo-1H,3H,4H-naphtho[2,3-c]pyran-3-yl]acetate (rxn55350)
Consumed in:
- 2 H+ + Donor-H2 + methyl 2-[(3S)-9,10-dihydroxy-7-methoxy-1-oxo-1H,3H,4H-naphtho[2,3-c]pyran-3-yl]acetate <=> Sulfur-Acceptors + semiviriditoxin (rxn55352)